Organism: Homo sapiens
Source: CollecTRI2
Regulator class: other regulator or complex
Content: signed links from curated resources and from text mining of abstracts (ExTRI2); counts in brackets are statements of an increase or a decrease

Targets with no sign in the literature, given a positive sign by the database's default rules (2):
- IL12RB1 (interleukin 12 receptor subunit beta 1): GOA
- IL12RB2 (interleukin 12 receptor subunit beta 2): GOA

Regulator: SIRPA (signal regulatory protein alpha)
